Relations of Homo sapiens RIPPLY2 in Comparative Toxicogenomics Database, through Pathway Commons

RIPPLY2 is affected by arsenite(3-) [PMID 23974009]; benzo[a]pyrene [PMID 27901495]; butanal [PMID 26079696]; decabromodiphenyl ether [PMID 24834073]; paracetamol [PMID 22230336]; sunitinib [PMID 31533062].